# 4-Cholesten-7alpha,12alpha-diol-3-one
KEGG compound C17339
Also called: 7alpha,12alpha-Dihydroxy-4-cholesten-3-one

[Properties]
  Formula: C27H44O3
  Exact mass: 416.3290
  Mol weight: 416.64

[Reactions]
  7alpha,12alpha-Dihydroxy-5beta-cholestan-3-one + NADP+ <=> 4-Cholesten-7alpha,12alpha-diol-3-one + NADPH + H+ (R04823, EC 1.3.1.3)
  7alpha-Hydroxycholest-4-en-3-one + [Reduced NADPH---hemoprotein reductase] + Oxygen <=> 4-Cholesten-7alpha,12alpha-diol-3-one + [Oxidized NADPH---hemoprotein reductase] + H2O (R04826, EC 1.14.14.139)
  4-Cholesten-7alpha,12alpha-diol-3-one + Reduced acceptor <=> 7alpha,12alpha-Dihydroxy-5alpha-cholestan-3-one + Acceptor (R04827, EC 1.3.99.5)

[Pathways]
  Primary bile acid biosynthesis (map00120)
  Metabolic pathways (map01100)

[Modules]
  Bile acid biosynthesis, cholesterol => cholate/chenodeoxycholate (M00104)

[Classification]
  Lipids > ST  Sterol lipids > ST04 Bile acids and derivatives > ST0403 C27 bile acids, alcohols, and derivatives

[Cross-references]
  CAS: 1254-03-1
  PubChem: 96023699
  ChEBI: 28477
  LIPIDMAPS: LMST04030114
  J-GLOBAL: J1.513.288D
